wax esters biosynthesis I

4 reactions in ModelSEED biochemistry, ordered through shared intermediates.

1. fatty acyl-CoA reductase (alcohol-forming) (rxn25507): 2 NADPH + 2 H+ + Fatty-Acyl-CoA <=> 2 NADP + CoA + Long-chain-alcohols. EC 1.2.1.-
2. long-chain-alcohol O-fatty-acyltransferase (rxn17481): Fatty-Acyl-CoA + Long-chain-alcohols <=> CoA + Long-Chain-Esters. EC 2.3.1.75
3. unnamed reaction (rxn40633): 2 NADPH + 2 H+ + Long-Chain-Acyl-CoAs <=> 2 NADP + CoA + Long-chain-alcohols. EC 1.2.1.84
4. unnamed reaction (rxn44532): Long-chain-alcohols + Long-Chain-Acyl-CoAs <=> CoA + Wax-Esters

Classes: Fatty Acid and Lipid Biosynthesis